Relations of Homo sapiens dodecanoate in Recon X, through Pathway Commons
These relations were computed from reaction records, so a cited paper may support only one of the underlying steps.

dodecanoate is produced from Dodecanoyl-ACP (n-C12:0ACP) [PMID 9159116].
dodecanoate is used to produce Dodecanoyl-ACP (n-C12:0ACP) [PMID 9159116].
dodecanoate reacts with holo-[acyl-carrier protein] [PMID 9159116].